Complex: CD94-NKG2A natural killer receptor complex
Organism: Mus musculus
Complex Portal accession: CPX-5900
Also called: Klrc1-Klrd1 complex
Assembly: Heterodimer

C-type lectin inhibitory receptor present on natural killer (NK) cells and a subset of T cells. Binds the HLA-E class I histocompatibility antigen molecule, specifically the peptide-bound HLA-E-B2M heterotrimeric complex, resulting in a suppression of the activation of signaling processes and the inhibition of NK cell-mediated cytolysis. The interaction of CD94-NKG2A with HLA-E is a central mechanism by which NK cells indirectly monitor the expression of other MHC class I molecules within a target cell.

Properties: Form an asymmetric dimer interface in which the invariant KLRD1 chain plays a more dominant role in interacting with HLA-E in comparison to the variable NKG2A chain.

Gene Ontology: plasma membrane (GO:0005886); MHC class Ib protein binding, via antigen binding groove (GO:0023030); MHC class Ib receptor activity (GO:0032394); regulation of natural killer cell activation (GO:0032814); receptor complex (GO:0043235)

Components:
1. Klrd1 (Natural killer cells antigen CD94, UniProt O54707), 1 copy
2. Klrc1 (UniProt Q9Z202), 1 copy

Ligands: HLA-E (P13747)
Evidence: biological system reconstruction evidence based on orthology evidence used in manual assertion (ECO:0005544)
References: PMID 18448674